Regulator: EPHA4
Type: protein
Organism: Homo sapiens
Identifier: P54764
Protein name: Ephrin type-A receptor 4

Targets:
- EPHA4 up-regulates the activity of EPHA4 by phosphorylation at Tyr596, Tyr602. PMID 8622893
- EPHA4 up-regulates the activity of FGFR1 by phosphorylation. PMID 22040915
- EPHA4 up-regulates the activity of GHR by phosphorylation. PMID 28686668
- EPHA4 up-regulates the activity of JAK2 by phosphorylation. PMID 28686668
- EPHA4 up-regulates the activity of STAT5B by phosphorylation. PMID 28686668